Ortholog: ATPase family gene 2 protein homolog A
KEGG ortholog K14575
Symbol: AFG2A, DRG1, SPATA5

Pathways:
* Ribosome biogenesis in eukaryotes (map03008)

Diseases:
* Neurodevelopmental disorder with structural brain abnormalities (H02470)

Functional classification:
* KEGG Orthology (KO) > Brite Hierarchies > Protein families: genetic information processing > Ribosome biogenesis
* KEGG Orthology (KO) > Brite Hierarchies > Protein families: genetic information processing > Chromosome and associated proteins
* Ribosome biogenesis > Eukaryotic type > Pre-60S particles > 55LCC heterohexameric ATPase complex
* Chromosome and associated proteins > Eukaryotic type > Sister chromatid cohesion proteins > 55LCC heterohexameric ATPase complex

Genes in model organisms:
* Homo sapiens (human): AFG2A
* Mus musculus (house mouse): Afg2a
* Drosophila melanogaster (fruit fly): CG5776
* Saccharomyces cerevisiae (budding yeast): AFG2
* Rattus norvegicus (rat): Afg2a
* Danio rerio (zebrafish): afg2a
* Schizosaccharomyces pombe (fission yeast): SPOM_SPBC56F2.07C

Cross-references:
* COG: COG0464
* GO: 1990275

References:
* Pertschy B et al. Cytoplasmic recycling of 60S preribosomal factors depends on the AAA protein Drg1. Mol Cell Biol 27:6581-92 (2007) doi:10.1128/MCB.00668-07
* Liu Y et al. SPAF, a new AAA-protein specific to early spermatogenesis and malignant conversion. Oncogene 19:1579-88 (2000) doi:10.1038/sj.onc.1203442
